Glyoxylate cycle in Salmonella typhimurium (strain LT2 / SGSC1412 / ATCC 700720)

Class: Carbohydrate metabolism

Sub-pathway: (S)-malate from isocitrate
Step 1 of 2: Isocitrate lyase, gene aceA (STM4184), UniProt P51066, EC 4.1.3.1
  D-threo-isocitrate = glyoxylate + succinate [RHEA:13245]
  Cofactors: Mg(2+)
  Evidence for the pathway: by similarity
